Benzyl viologen
KEGG compound C00915

Properties
- Formula: C24H22N2
- Exact mass: 338.1783
- Mol weight: 338.4449

Cross-references
- CAS: 13096-46-3
- PubChem: 4169
- ChEBI: 3056
- PDB-CCD: S7L[PDBj]
- NIKKAJI: J227.541D
